Curated chemical-gene interactions, Comparative Toxicogenomics Database
Organism: Caenorhabditis elegans

The compound results in increased expression of mRNA:
- atp-3, ATP6, COX1, COX2, cyc-2.1, CYTB, isp-1, ND1, ND2, ND4, ND5, nuaf-1, nuo-6, sdha-1, sdhb-1 (PMID 39695227)

Interactions in context:
- AAK-2 protein affects the reaction [the compound results in increased expression of ATP-3 mRNA] (PMID 39695227)
- AAK-2 protein affects the reaction [the compound results in increased expression of ATP6 mRNA] (PMID 39695227)
- AAK-2 protein affects the reaction [the compound results in increased expression of COX1 mRNA] (PMID 39695227)
- AAK-2 protein affects the reaction [the compound results in increased expression of COX2 mRNA] (PMID 39695227)
- AAK-2 protein affects the reaction [the compound results in increased expression of CYC-2.1 mRNA] (PMID 39695227)
- AAK-2 protein affects the reaction [the compound results in increased expression of CYTB mRNA] (PMID 39695227)
- AAK-2 protein affects the reaction [the compound results in increased expression of ISP-1 mRNA] (PMID 39695227)
- AAK-2 protein affects the reaction [the compound results in increased expression of ND1 mRNA] (PMID 39695227)
- AAK-2 protein affects the reaction [the compound results in increased expression of ND2 mRNA] (PMID 39695227)
- AAK-2 protein affects the reaction [the compound results in increased expression of ND4 mRNA] (PMID 39695227)
- AAK-2 protein affects the reaction [the compound results in increased expression of ND5 mRNA] (PMID 39695227)
- AAK-2 protein affects the reaction [the compound results in increased expression of NUAF-1 mRNA] (PMID 39695227)
- AAK-2 protein affects the reaction [the compound results in increased expression of NUO-6 mRNA] (PMID 39695227)
- AAK-2 protein affects the reaction [the compound results in increased expression of SDHA-1 mRNA] (PMID 39695227)
- AAK-2 protein affects the reaction [the compound results in increased expression of SDHB-1 mRNA] (PMID 39695227)
- TUB-1 protein binds to the compound (PMID 39695235)

Effects on cell and tissue processes:
- the compound results in increased AMP-activated protein kinase activity, in Body Regions (PMID 39695227, 39695235)
- TUB-1 protein affects the reaction [the compound results in increased AMP-activated protein kinase activity], in Body Regions (PMID 39695235)
- AAK-2 protein affects the reaction [the compound results in increased determination of adult lifespan], in Body Regions (PMID 39695227)
- the compound results in increased determination of adult lifespan, in Body Regions (PMID 39695227, 39695235)
- TUB-1 protein affects the reaction [the compound results in increased determination of adult lifespan], in Body Regions (PMID 39695235)
- TULP3 protein affects the reaction [TUB-1 protein affects the reaction [the compound results in increased determination of adult lifespan]], in Body Regions (PMID 39695235)
- AAK-2 protein affects the reaction [[the compound affects NAD metabolic process] which results in increased abundance of NAD], in Body Regions (PMID 39695227)
- the compound affects NAD metabolic process, in Body Regions (PMID 39695227)
- [the compound affects NAD metabolic process] which results in increased abundance of NAD, in Body Regions (PMID 39695227)
- AAK-2 protein affects the reaction [the compound results in increased pharyngeal pumping], in Pharynx (PMID 39695227)
- the compound results in increased pharyngeal pumping, in Pharynx (PMID 39695227)

Compound: Lithocholic Acid (MeSH D008095)
